UDP-N-acetyl-alpha-D-glucosamine:5-ribosylparomamine N-acetyl-D-glucosaminyltransferase
KEGG reaction R11282

Equation
UDP-N-acetyl-alpha-D-glucosamine + 5-Ribosylparomamine <=> UDP + 2'''-N-Acetyl-6'''-deamino-6'''-hydroxyparomomycin II

Compounds
UDP (C00015, C9H14N2O12P2)
UDP-N-acetyl-alpha-D-glucosamine (C00043, C17H27N3O17P2)
5-Ribosylparomamine (C18002, C17H33N3O11)
2'''-N-Acetyl-6'''-deamino-6'''-hydroxyparomomycin II (C21261, C25H46N4O16)

Substrate-product pairs
UDP / UDP-N-acetyl-alpha-D-glucosamine (RC00005)
5-Ribosylparomamine / 2'''-N-Acetyl-6'''-deamino-6'''-hydroxyparomomycin II (RC00049)

Pathways
Neomycin, kanamycin and gentamicin biosynthesis (map00524)
Biosynthesis of secondary metabolites (map01110)

Enzymes
(EC 2.4.1.-)

Orthologs
N-acetylglucosaminyltransferase (livF, parF, K20582)

Comment
deduced reaction

References
Clausnitzer D et al. The oxidoreductases LivQ and NeoQ are responsible for the different 6'-modifications in the aminoglycosides lividomycin and neomycin. J Appl Microbiol 111:642-51 (2011) PMID:21689223
